Equation: 3-amino-4,7-dihydroxycoumarin + 3-dimethylallyl-4-hydroxybenzoate + ATP = 8-desmethylnovobiocic acid + AMP + diphosphate
Left side:
- 3-amino-4,7-dihydroxycoumarin [3-amino-4,7-dihydroxycoumarin(1−)]: CHEBI:74156; formula C9H6NO4, charge -1; SMILES Nc1c(O)c2ccc([O-])cc2oc1=O
- 3-dimethylallyl-4-hydroxybenzoate: CHEBI:74155; formula C12H13O3, charge -1; SMILES CC(C)=CCc1cc(C(=O)[O-])ccc1O
- ATP [ATP(4−)]: CHEBI:30616; formula C10H12N5O13P3, charge -4; SMILES Nc1ncnc2c1ncn2[C@@H]1O[C@H](COP(=O)([O-])OP(=O)([O-])OP(=O)([O-])[O-])[C@@H](O)[C@H]1O
Right side:
- 8-desmethylnovobiocic acid [8-desmethylnovobiocic acid(1−)]: CHEBI:73954; formula C21H18NO6, charge -1; SMILES CC(C)=CCc1cc(C(=O)Nc2c([O-])c3ccc(O)cc3oc2=O)ccc1O
- AMP [adenosine 5'-monophosphate(2−)]: CHEBI:456215; formula C10H12N5O7P, charge -2; SMILES Nc1ncnc2c1ncn2[C@@H]1O[C@H](COP(=O)([O-])[O-])[C@@H](O)[C@H]1O
- diphosphate [diphosphate(3−)]: CHEBI:33019; formula HO7P2, charge -3; SMILES O=P([O-])([O-])OP(=O)([O-])O
Reaction SMILES (left to right): NC1=C(O)C2=CC=C([O-])C=C2OC1=O.CC(C)=CCC1=CC(C(=O)[O-])=CC=C1O.NC1=NC=NC2=C1N=CN2[C@@H]1O[C@H](COP(=O)([O-])OP(=O)([O-])OP(=O)([O-])[O-])[C@@H](O)[C@H]1O>>CC(C)=CCC1=C(O)C=CC(C(=O)NC2=C([O-])C3=C(C=C(O)C=C3)OC2=O)=C1.NC1=NC=NC2=C1N=CN2[C@@H]1O[C@H](COP(=O)([O-])[O-])[C@@H](O)[C@H]1O.O=P([O-])([O-])OP(=O)([O-])O
Status: approved, chemically balanced.

Enzymes curated in Swiss-Prot (1 proteins, 1 organisms):
- Streptomyces niveus (Streptomyces spheroides): novL (Q9L9F6; experimental; PMID:10801869)

Literature: PMID:15218104, PMID:16274243, PMID:10801869

Enzyme classification: EC 6.3.1.15, 8-demethylnovobiocic acid synthase
Gene Ontology function: GO:0102527 8-demethylnovobiocate synthase activity
Cross-references: MetaCyc RXN-14547; KEGG R10453
Rhea entry RHEA:36699.
